EC 4.4.1.31: phycoerythrocyanin alpha-cysteine-84 phycoviolobilin lyase/isomerase

Reaction catalysed:
- phycoviolobilin-L-cysteinyl(84)-[phycoerythrocyanin alpha-subunit] = apo-L-cysteinyl(84)-[phycoerythrocyanin alpha-subunit] + (2R,3E)-phycocyanobilin
Other names: phycoviolobilin phycoerythrocyanin-alpha84-cystein-lyase
Comments:
- The enzyme, characterized from the cyanobacteria Nostoc sp. PCC 7120 and Mastigocladus laminosus, catalyzes the covalent attachment of the phycobilin chromophore phycocyanobilin to cysteine 84 of the beta subunit of the phycobiliprotein phycoerythrocyanin and its isomerization to phycoviolobilin.
Class: Lyases (EC 4.-.-.-) > Carbon-sulfur lyases (EC 4.4.-.-) > Carbon-sulfur lyases (EC 4.4.1.-)
Rhea reactions: phycoviolobilin-L-cysteinyl(84)-[phycoerythrocyanin alpha-subunit] = apo-L-cysteinyl(84)-[phycoerythrocyanin alpha-subunit] + (2R,3E)-phycocyanobilin (RHEA:45520)
